Organisms with evidence: Arabidopsis thaliana, Arabidopsis thaliana, Glycine max, Manihot esculenta
Source: PlantCyc 17.0

Steps:
1. thiosulfate + hydrogen cyanide => 2 H+ + sulfite + thiocyanate (EC 2.8.1.1)
   enzyme: thiosulfate sulfurtransferase [Arabidopsis thaliana], encoded by AT1G79230; evidence: PMID 12482606, 12721843. Note: The ST1 enzyme has two rhodanese domains and can use two substrates, 3-mercaptopyruvate and thiosulfate, in vitro. In general, the enzymatic activity (kcat) is higher with 3-mercaptopyruvate, but the Km is lower for thiosulfate [PMID 12437129, 10601861]. Additional enzymatic activity assays indicate that this protein is most likely acting on 3-mercaptopyruvate because it has much higher activity in vitro with this substrate (Kcat/Km = 14.6) than with thiosulfate (Kcat/Km = 4.3). Notably, there is no evidence that ST1 levels or activity are induced by cyanide and there is no experimental support for the role of ST1 in cyanide detoxification to date.
   enzyme: thiosulfate sulfurtransferase [Arabidopsis thaliana], encoded by AT5G66170; located in cytoplasm; evidence: PMID 12482606, 17408957. Note: The STR18 protein has a single rhodanese domain and shows a high degree of activity with thiosulfate in vitro (Kcat/Km = 9.7). It also has very weak activity with 3-mercaptopyruvate, but this is not considered to be physiologically relevant. Although the rhodanese domain has some structural similarity to the catalytic domain of Cdc25 phosphatases, STR18 does not have any phosphatase activity against the artificial substrate 3-O-methylfluorescein phosphate in vitro. Expression of the STR18 transcripts can only be detected in five to six week-old plants, similar to senescence-associated genes.
   enzyme: thiosulfate sulfurtransferase [Arabidopsis thaliana], encoded by AT1G16460
   enzyme: thiosulfate sulfurtransferase [Arabidopsis thaliana], encoded by AT5G66040; located in chloroplast; evidence: PMID 12482606, 17408957. Note: The STR16 protein has a single rhodanese domain and has some activity with thiosulfate in vitro. However, based on the low Kcat/Km ratio observed with thiosulfate (0.5), it is likely that STR16 acts on another substrate in vivo. It was also tested with 3-mercaptopyruvate, but it shows almost no activity with this substrate. Although the rhodanese domain has some structural similarity to the catalytic domain of Cdc25 phosphatases, STR16 does not have any phosphatase activity against the artificial substrate 3-O-methylfluorescein phosphate in vitro. Expression of the STR16 transcript levels increase continuously as the Arabidopsis plants develop and age.

Genes (4): AT1G79230, AT5G66170, AT1G16460, AT5G66040

Pathway name: thiosulfate disproportionation IV (rhodanese)

Identifier: PWY-5350
Pathway class: Thiosulfate Disproportionation
References: PMID 6935142, 12482606, 17408957, 12437129

Summary:
Cyanide may be produced in plants during a number of biochemical processes including cyanogenic glucoside degradation and ethene biosynthesis I (plants) (rev in ). Cyanide is quite toxic and plants need mechanisms to protect themselves from this compound. β-cyanoalanine synthases appear to play a primary role in cyanide detoxification in plants (shown in the cyanide degradation pathway), however, other mechansims, such as the thiosulfanate disproportionation depicted in this pathway, may also be part of the cyanide detoxification process. Although the majority of cyanide may be actively metabolised by plants, cyanide may also contribute to the regulation of several plant processes such as ethylene biosynthesis, nitrate assimiliation, and seed germination. Arabidopsis plants have been shown to have thiosulfate sulfurtransferase activity that increases during the 5th and 6th week of the plant growth period [PMID 17408957]. Several sulfurtransferase enzymes have been shown to accept thiosulfate as a substrate in vitro, including ST1 (3-mercaptopyruvate sulfurtransferase), ST2 (3-mercaptopyruvate sulfurtransferase), and ST16 (sulfurtransferase), however, based on their low activity with this substrate, these are not good candidates for participating in this pathway in vivo [PMID 12482606, 10951223]. However, STR18 shows a high degree of activity in vitro [PMID 12482606] and its expression levels are only detectable in 5 and 6 week-old plants, closely matching the rise in thiosulfate sulfurtransferase activity observed in mature plants [PMID 17408957].
